Thiamine diphosphate biosynthesis in Methanocella arvoryzae (strain DSM 22066 / NBRC 105507 / MRE50)

Class: Cofactor biosynthesis

Sub-pathway: 4-methyl-5-(2-phosphoethyl)-thiazole from 5-(2-hydroxyethyl)-4-methylthiazole
Step 1 of 1: Hydroxyethylthiazole kinase, gene thiM (UNCMA_05330), UniProt Q0W1L9, EC 2.7.1.50
  5-(2-hydroxyethyl)-4-methylthiazole + ATP = 4-methyl-5-(2-phosphooxyethyl)-thiazole + ADP + H(+) [RHEA:24212]
  Cofactors: Mg(2+)
  Evidence for the pathway: by sequence model

Sub-pathway: thiamine phosphate from 4-amino-2-methyl-5-diphosphomethylpyrimidine and 4-methyl-5-(2-phosphoethyl)-thiazole
Step 1 of 1: Thiamine-phosphate synthase, gene thiE (UNCMA_05320), UniProt Q0W1L8, EC 2.5.1.3
  2-[(2R,5Z)-2-carboxy-4-methylthiazol-5(2H)-ylidene]ethyl phosphate + 4-amino-2-methyl-5-(diphosphooxymethyl)pyrimidine + 2 H(+) = thiamine phosphate + CO2 + diphosphate [RHEA:47844]
  2-(2-carboxy-4-methylthiazol-5-yl)ethyl phosphate + 4-amino-2-methyl-5-(diphosphooxymethyl)pyrimidine + 2 H(+) = thiamine phosphate + CO2 + diphosphate [RHEA:47848]
  4-methyl-5-(2-phosphooxyethyl)-thiazole + 4-amino-2-methyl-5-(diphosphooxymethyl)pyrimidine + H(+) = thiamine phosphate + diphosphate [RHEA:22328]
  Cofactors: Mg(2+)
  Evidence for the pathway: by sequence model
